A compound

Properties:
- Formula: C13H11N2. CH3SO4
- Exact mass: 306.0674
- Mol weight: 306.34

This compound is Phenazine methosulfate.
KEGG compound C00200
Also called: N-Methylphenazonium methosulfate; 5-Methylphenazinium methyl sulphate

Cross-references:
- CAS: 299-11-6
- PubChem: 3500
- NIKKAJI: J237.330K
